mandelate degradation I (MetaCyc pathway)

5 reactions in ModelSEED biochemistry, ordered through shared intermediates.

1. (S)-Mandelate <=> (R)-Mandelate
  mandelate racemase, rxn02688; EC 5.1.2.2; dG'0 0.0 +/- 0.0 kcal/mol (eQuilibrator)
2. (S)-Mandelate + Acceptor <=> Benzoylformate + Donor-H2
  (S)-mandelate dehydrogenase, rxn20168; EC 1.1.99.31
3. H+ + Benzoylformate => CO2 + Benzaldehyde
  benzoylformate carboxy-lyase (benzaldehyde-forming), rxn01294; EC 4.1.1.7
4. H2O + NAD + Benzaldehyde => NADH + 2 H+ + Benzoate
  Benzaldehyde:NAD+ oxidoreductase, rxn01032; EC 1.2.1.28, 1.2.1.29; dG'0 -8.2 +/- 0.4 kcal/mol (eQuilibrator)
5. H2O + NADP + Benzaldehyde => NADPH + 2 H+ + Benzoate
  benzaldehyde:NADP+ oxidoreductase, rxn01033; EC 1.2.1.7; dG'0 -8.2 +/- 0.4 kcal/mol (eQuilibrator)

Classes: Mandelate Degradation; Aromatic Compound Degradation; Degradation/Utilization/Assimilation

Contained in: mandelate degradation to acetyl-CoA; superpathway of aromatic compound degradation via 3-oxoadipate; superpathway of aromatic compound degradation via 2-hydroxypentadienoate